Caption: Parallel display of transcripts and metabolites for starch-Suc metabolism, glycolysis, the TCA cycle, GABA shunt, mitochondrial respiratory chain, and amino acid metabolism. Significant fold changes in transcripts and metabolites were log transformed and displayed on a custom pathway picture using the MapMan tool. Where possible, metabolite changes are indicated in the circles next to the corresponding metabolite name (gray boxes) and correspond to a comparison of 6 and 24 HAI. Enzymatic conversions between metabolites are indicated by arrows and enzyme names. Changes in transcripts encoding these enzymes are indicated in the boxes next to the enzyme names and correspond to the 3- versus 12-HAI comparison. In most cases, the enzymes involved are encoded by a small gene family. However, in some cases, individual enzymes are not distinguished and a more general classification of the contributing transcripts is indicated in italics (e.g. starch degradation). This is also the case for components of the mitochondrial electron transport chain (CI–CV), where transcript levels for different nucleus-encoded subunits are presented. For both metabolites and transcripts, changes are represented by shading, where the color saturates at a log2 false color (FC) value of 4 (i.e. a 16-fold change).
Paper: Mapping Metabolic and Transcript Temporal Switches during Germination in Rice Highlights Specific Transcription Factors and the Role of RNA Instability in the Germination Process. Katharine A. Howell, et al. Plant Physiol. 2009 Feb;149(2):961-980. PMC2633829, F4
Pathway figure: Parallel display of transcripts and metabolites for starch-Suc metabolism, glycolysis, the TCA cycle, GABA shunt, mitochondrial respiratory chain, and amino acid metabolism
